MNXR201586: reaction in the MetaNetX namespace

Reaction: substance P(1-9) + L-Leu-L-Met-NH2 = substance P + H2O
Mass and charge balanced.
Compounds:
- substance P(1-9) (MNXM1377181; chebi:190693), C52H79N15O12, charge 2, SMILES NC(=[NH2+])NCCC[C@H]([NH3+])C(=O)N1CCC[C@H]1C(=O)N[C@@H](CCCC[NH3+])C(=O)N1CCC[C@H]1C(=O)N[C@@H](CCC(N)=O)C(=O)N[C@@H](CCC(N)=O)C(=O)N[C@@H](CC1=CC=CC=C1)C(=O)N[C@@H](CC1=CC=CC=C1)C(=O)NCC(=O)[O-]
- L-Leu-L-Met-NH2 (MNXM1377188; chebi:190700), C11H24N3O2S, charge 1, SMILES CSCC[C@H](NC(=O)[C@@H]([NH3+])CC(C)C)C(N)=O
- substance P (MNXM740666; chebi:190692), C63H101N18O13S, charge 3, SMILES CSCC[C@H](NC(=O)[C@H](CC(C)C)NC(=O)CNC(=O)[C@H](CC1=CC=CC=C1)NC(=O)[C@H](CC1=CC=CC=C1)NC(=O)[C@H](CCC(N)=O)NC(=O)[C@H](CCC(N)=O)NC(=O)[C@@H]1CCCN1C(=O)[C@H](CCCC[NH3+])NC(=O)[C@@H]1CCCN1C(=O)[C@@H]([NH3+])CCCNC(N)=[NH2+])C(N)=O
- H2O (WATER; mnx:WATER), H2O, charge 0, SMILES [H]O[H]

The same reaction in each source database:
- Rhea 71459: substance P + H2O = substance P(1-9) + L-Leu-L-Met-NH2
